acyl-[acyl-carrier-protein]--UDP-N-acetylglucosamine O-acyltransferase
Rhea reaction RHEA:13925

Enzyme classification: EC 2.3.1.129, acyl-[acyl-carrier-protein]--UDP-N-acetylglucosamine O-acyltransferase
Equation: (3R)-hydroxytetradecanoyl-[ACP] + UDP-N-acetyl-alpha-D-glucosamine = UDP-3-O-[(3R)-3-hydroxytetradecanoyl]-N-acetyl-alpha-D-glucosamine + holo-[ACP]
Left side:
- (3R)-hydroxytetradecanoyl-[ACP]: GENERIC:9646; reactive part O-(S-3R-hydroxytetradecanoylpantetheine-4'-phosphoryl)-L-serine residue (CHEBI:78474)
- UDP-N-acetyl-alpha-D-glucosamine [UDP-N-acetyl-α-D-glucosamine(2−)]: CHEBI:57705; formula C17H25N3O17P2, charge -2; SMILES CC(=O)N[C@H]1[C@@H](OP(=O)([O-])OP(=O)([O-])OC[C@H]2O[C@@H](n3ccc(=O)[nH]c3=O)[C@H](O)[C@@H]2O)O[C@H](CO)[C@@H](O)[C@@H]1O
Right side:
- UDP-3-O-[(3R)-3-hydroxytetradecanoyl]-N-acetyl-alpha-D-glucosamine [UDP-3-O-[(3R)-3-hydroxytetradecanoyl]-N-acetylglucosamine(2−)]: CHEBI:61494; formula C31H51N3O19P2, charge -2; SMILES CCCCCCCCCCC[C@@H](O)CC(=O)O[C@H]1[C@H](O)[C@@H](CO)O[C@H](OP(=O)([O-])OP(=O)([O-])OC[C@H]2O[C@@H](n3ccc(=O)[nH]c3=O)[C@H](O)[C@@H]2O)[C@@H]1NC(C)=O
- holo-[ACP]: GENERIC:9685; reactive part O-(pantetheine-4'-phosphoryl)-L-serine residue (CHEBI:64479)
Reaction SMILES (left to right): *N[C@@H](COP(=O)([O-])OCC(C)(C)[C@@H](O)C(=O)NCCC(=O)NCCSC(=O)C[C@H](O)CCCCCCCCCCC)C(*)=O.CC(=O)N[C@H]1[C@@H](OP(=O)([O-])OP(=O)([O-])OC[C@H]2O[C@@H](N3C=CC(=O)NC3=O)[C@H](O)[C@@H]2O)O[C@H](CO)[C@@H](O)[C@@H]1O>>CCCCCCCCCCC[C@@H](O)CC(=O)O[C@H]1[C@H](O)[C@@H](CO)O[C@H](OP(=O)([O-])OP(=O)([O-])OC[C@H]2O[C@@H](N3C=CC(=O)NC3=O)[C@H](O)[C@@H]2O)[C@@H]1NC(C)=O.*N[C@@H](COP(=O)([O-])OCC(C)(C)[C@@H](O)C(=O)NCCC(=O)NCCS)C(*)=O
Status: approved, chemically balanced.
Gene Ontology function: GO:0008780 acyl-[acyl-carrier-protein]-UDP-N-acetylglucosamine O-acyltransferase activity
Cross-references: EcoCyc UDPNACETYLGLUCOSAMACYLTRANS-RXN; MetaCyc UDPNACETYLGLUCOSAMACYLTRANS-RXN; KEGG R04567
Specific form of: a (3R)-hydroxyacyl-[ACP] + UDP-N-acetyl-alpha-D-glucosamine = a UDP-3-O-[(3R)-3-hydroxyacyl]-N-acetyl-alpha-D-glucosamine + holo-[ACP] (RHEA:67812)

Literature: PMID:22381368
